Styrene
organism not stated, Comparative Toxicogenomics Database, MeSH D020058

Interactions in context:
- EPHX1 protein results in increased metabolism of Styrene (PMID 22386858)
